A human disease entry

Drugs
- Daratumumab and hyaluronidase

Name of this disease: AL amyloidosis
KEGG disease H02499
Also called: Immunoglobulin light chain amyloidosis
Category: Endocrine and metabolic disease

Immunoglobulin light chain (AL) amyloidosis is the most common form of systemic amyloidosis. AL amyloidosis is a disorder of plasma cells or less commonly B cells that produce misfolded immunoglobulin light chain that deposits in tissues of a variety of organs causing organ dysfunction. Commonly affected organs include the heart, kidney, liver, soft tissues, peripheral and/or autonomic nerves, and the gastrointestinal tract.

Classification
- Human diseases in ICD-11 classification > 05 Endocrine, nutritional or metabolic diseases > Metabolic disorders > Other metabolic disorders > 5D00  Amyloidosis

Cross-references
- ICD-11: 5D00.0
- MeSH: D000075363

References
- Merlini G. AL amyloidosis: from molecular mechanisms to targeted therapies. Hematology Am Soc Hematol Educ Program 2017:1-12 (2017) doi:10.1182/asheducation-2017.1.1
- Sidiqi MH and Gertz MA. Daratumumab for the treatment of AL amyloidosis. Leuk Lymphoma 60:295-301 (2019) doi:10.1080/10428194.2018.1485914
